Pathway: (S)-allantoin degradation
Organism: Acinetobacter baumannii (strain AB307-0294)

Class: Nitrogen metabolism

Sub-pathway: (S)-ureidoglycolate from allantoate (aminidohydrolase route)
Step 1 of 1: Probable allantoicase, gene alc (ABBFA_000126), UniProt B7GV54, EC 3.5.3.4
  allantoate + H2O = (S)-ureidoglycolate + urea [RHEA:11016]
  Evidence for the pathway: by sequence model
